Complex: Kinetochore KNL1 complex
Organism: Mus musculus
Complex Portal accession: CPX-5702
Also called: Spc105 complex homologue

Required for normal chromosome alignment and segregation and for kinetochore formation during mitosis and for proper kinetochore microtubule attachments. Binds, at its outer end, to kinetochore microtubule and, at its inner end, to the MIS12 complex (CPX-5701). KNL1, MIS12 and NCD80 (CPX-551) form the KMN protein network.

Gene Ontology: kinetochore (GO:0000776)

Components:
- Knl1 (Outer kinetochore KNL1 complex subunit KNL1, UniProt Q66JQ7)
- Zwint (Outer kinetochore KNL1 complex subunit ZWINT, UniProt Q9CQU5)

Evidence: biological system reconstruction evidence based on inference from background scientific knowledge used in manual assertion (ECO:0005547)
References: PMID 21633384, PMID 23418356